MNXR121591: reaction in the MetaNetX namespace

Reaction: UDP (MNXM1102128) + beta-D-galactosyl-chenodeoxycholate (MNXM167288) = UDP-alpha-D-galactose (MNXM1104754) + chenodeoxycholate (MNXM727182)
Mass and charge balanced.
Compounds:
- UDP (MNXM1102128; chebi:58223), C9H11N2O12P2, charge -3, SMILES O=C1C=CN([C@@H]2O[C@H](COP(=O)([O-])OP(=O)([O-])[O-])[C@@H](O)[C@H]2O)C(=O)N1
- beta-D-galactosyl-chenodeoxycholate (MNXM167288; metacycM:CPD-19690), C30H50O9, charge 0, SMILES C[C@H](CCC(=O)O[C@@H]1O[C@H](CO)[C@H](O)[C@H](O)[C@H]1O)[C@H]1CC[C@H]2[C@@H]3[C@H](O)C[C@@H]4C[C@H](O)CC[C@]4(C)[C@H]3CC[C@]12C
- UDP-alpha-D-galactose (MNXM1104754; chebi:66914), C15H22N2O17P2, charge -2, SMILES O=C1C=CN([C@@H]2O[C@H](COP(=O)([O-])OP(=O)([O-])O[C@H]3O[C@H](CO)[C@H](O)[C@H](O)[C@H]3O)[C@@H](O)[C@H]2O)C(=O)N1
- chenodeoxycholate (MNXM727182; chebi:36234), C24H39O4, charge -1, SMILES C[C@H](CCC(=O)[O-])[C@H]1CC[C@H]2[C@@H]3[C@H](O)C[C@@H]4C[C@H](O)CC[C@]4(C)[C@H]3CC[C@]12C
EC numbers: 2.4.1.M19

The same reaction in each source database:
- MetaCyc RXN-18316: UDP-alpha-D-galactose + chenodeoxycholate => beta-D-galactosyl-chenodeoxycholate + UDP
- ModelSEED rxn41720: H+ + Chenodiol + UDP-D-galactopyranose = UDP + beta-D-galactosyl-chenodeoxycholate
